S-aminomethyldihydrolipoamide (cpd15217) in ModelSEED biochemistry

formula C9H21N2OS2, charge 1, mass 237.0

BiGG alpam

Formed in:
- Glycine + H+ + Lipoamide <=> CO2 + S-aminomethyldihydrolipoamide (rxn09499)
Consumed in:
- Tetrahydrofolate + S-aminomethyldihydrolipoamide <=> NH3 + 5-10-Methylenetetrahydrofolate + Dihydrolipoamide (rxn09498)